A biochemical reaction

[Equation]
4-Coumarate <=> Caffeate

[Compounds]
4-Coumarate (C00811, C9H8O3)
Caffeate (C01197, C9H8O4)

[Substrate-product pairs]
4-Coumarate / Caffeate (RC00046)

[Pathways]
Phenylpropanoid biosynthesis (map00940)
Metabolic pathways (map01100)
Biosynthesis of secondary metabolites (map01110)
Degradation of aromatic compounds (map01220)

Name of this reaction: p-coumarate 3-hydroxylase
KEGG reaction R07826

[Enzymes]
(EC 1.14.13.-)

[Comment]
incomplete reaction
